Protective effect of allicin on myocardial ischemia-reperfusion by inhibition of Ca2+ overload-induced cardiomyocyte apoptosis via the PI3K/GRK2/PLCG/IP3R signaling pathway
The protective effect of allicin on myocardial ischemia-reperfusion by inhibition of Ca2+ overload-induced cardiomyocyte apoptosis via the PI3K/GRK2/PLC-γ/IP3R signaling pathway. Tong Gao, et al. Aging (Albany NY). 2021 Aug 15;13(15):19643-19656. PMC8386544, F7

Schematic illustration of the proposed signaling mechanism/pathway underlying allicin’s protective effects.

Candidate Homo sapiens genes, from OCR of the figure and alias matching: PIK3CA, PIK3CB, PIK3CD, PIK3CG, PIK3R3, PIK3R4, PIK3R5, PIK3R6, PIK3R1, PIK3R2, GRK2, CAMK2G, CAMK2B, CAMK2A, CAMK2D, HSPG2, PLCE1, PLCZ1, PLCB1, PLCB2, PLCB3, PLCB4, PLCD1, PLCD3, PLCD4, PLCG1, PLCG2, ITPR1, ITPR3
